MIBiG BGC0000549: salivaricin D

Organism: Streptococcus salivarius (NCBI taxon 1304)
Biosynthetic class: ribosomal, RiPP (RiPP type Lanthipeptide)
Locus: JN564797.1, positions 22603-37915
Annotation: completeness unknown, quality questionable.

Compounds
- salivaricin D: C154H235N45O37S5, 3466.6494 Da; SMILES [H]N[C@@H](CC1=CC=CC=C1)C(N/C(C(N[C@@H]2C(N[C@@H](CC3=CN=CN3)C(NC(C(N[C@H](C(N[C@@H](CSC2)C(N[C@@H]4C(N5CCC[C@H]5C(NCC(N[C@@H](CSCC4)C(N[C@]([C@@H](C)CC)([H])C(N[C@@H]6C(NCC(N[C@H](C(N[C@H](C(N[C@@H](CCSC)C(NCC(N[C@@H](CSCC6)C(N[C@@H](CC7=CN=CN7)C(N[C@]([C@@H](C)CC)([H])C(N[C@H](C(N[C@@H]8C(N[C@]([C@@H](C)CC)([H])C(NCC(N[C@@H](CSC8)C(N[C@H](C(N[C@H](C(N[C@@H](CC9=CN=CN9)C(N[C@]([C@@H](C)CC)([H])C(N[C@H](C(N[C@]([H])(C(NC(C(N[C@H](C(O)=O)CCCCN)=O)=C)=O)[C@H](CC)C)=O)CC%10=CN=CN%10)=O)=O)=O)C(C)C)=O)CC(N)=O)=O)=O)=O)=O)=O)CCC(N)=O)=O)=O)=O)=O)=O)=O)CC(C)C)=O)C(C)C)=O)=O)=O)=O)=O)=O)=O)=O)=O)CC(C)C)=O)=C)=O)=O)=O)=C\C)=O

Genes, in cluster order
- slvF (AEX55154.1): putative lantibiotic transport ATP-binding protein SlvF. predicted role: transport
- slvE (AEX55155.1): putative lantibiotic transport membrane protein SlvE
- slvG (AEX55156.1): putative lantibiotic transport protein SlvG
- AEX55157.1: transposase
- slvK (AEX55158.1): putative sensor histidine kinase SlvK. predicted role: regulatory
- slvR (AEX55159.1): putative response regulator SlvR. predicted role: regulatory
- slvP (AEX55163.1): putative serine protease SlvP. predicted role: biosynthetic, additional; domains Peptidase_S8
- slvI (AEX55162.1): putative immunity protein SlvI
- slvC (AEX55161.1): putative lantibiotic cyclase SlvC. predicted role: biosynthetic; domains LANC_like
- slvT (AEX55160.1): putative ABC transporter SlvT. predicted role: transport
- slvB (AEX55164.1): putative lantibiotic dehydratase SlvB. predicted role: biosynthetic; domains Lant_dehydr_N, Lanthipeptide_LanB_RRE, Lant_dehydr_C
- slvN (AEX55165.1): putative lantibiotic SlvN. predicted role: biosynthetic, additional; domains TIGR03731
- slvD (AEX55166.1): salivaricin D. predicted role: biosynthetic, additional; domains TIGR03731, mature_a

References: PMID 22101034